Possible Homo sapiens genes, matched automatically to the figure's text: MAPKAP1, MID1, BUB1B, PPP3CA, PPP3R1, PPP3CC, PPP3R2, PPP3CB

Caption: The involvement of PIP2 in the delivery of actin to the Rho1–formin complex. (A) Profilin is an actin-binding protein that delivers actin to the actin-nucleating formins Bni1 and Bnr1. The profilin–actin complex is recruited to the PM by PIP2, where it is bound by the active Rho1–formin complex. At least one additional Rho1 effector, Sec3, is also recruited to the PM by PIP2 (not shown). (B) Upon delivery of actin to the formin, PIP2 is thought to stimulate the release of actin from profilin, thereby driving actin polymerization.
Paper: Regulation of Cell Wall Biogenesis in Saccharomyces cerevisiae: The Cell Wall Integrity Signaling Pathway. David E. Levin. Genetics. 2011 Dec;189(4):1145-1175. PMC3241422, F5
Pathway figure: The involvement of PIP2 in the delivery of actin to the Rho1–formin complex
